imidacloprid
Bombus impatiens, Comparative Toxicogenomics Database, MeSH C082359

Effects on cell and tissue processes:
- imidacloprid results in increased antimicrobial peptide biosynthetic process, in Body Regions (PMID 28322347)
- [imidacloprid results in increased antimicrobial peptide biosynthetic process] which results in increased chemical synthesis of Antimicrobial Cationic Peptides, in Body Regions (PMID 28322347)
- [imidacloprid results in increased antimicrobial peptide biosynthetic process] which results in increased chemical synthesis of apidaecin, in Body Regions (PMID 28322347)
